A compound

Properties
Formula: BrR

Reactions
Alkane + Hydrobromic acid + Hydrogen peroxide <=> this compound + 2 H2O (R09505, EC 1.11.1.18)

The compound described above: RBr
KEGG compound C00720

Comment
Generic compound in reaction hierarchy

Cross-references
CAS: 24959-67-9
PubChem: 3986
